Category: ICOS
Organism: Homo sapiens
Source: CellChatDB, pathway

Members (4):
- CD28, CTLA4, ICOS, ICOSLG